MNXR201184: reaction in the MetaNetX namespace

Reaction: diphosphate + NADP(+) + AMP + pentanal = H(+) + pentanoate + ATP + NADPH
Mass and charge balanced.

The same reaction in each source database:
- Rhea 68920: pentanoate + NADPH + ATP + H(+) = pentanal + AMP + diphosphate + NADP(+)
